ModelSEED model template for human. Each reaction is followed by the functional roles that bring it into a model.

NADPH + O2 + H+ + Cholesterol <=> H2O + NADP + 7alpha-Hydroxycholesterol (rxn01067; conditional)
NAD + 7alpha-Hydroxycholesterol <=> NADH + H+ + 7alpha-Hydroxycholest-4-en-3-one (rxn02972; conditional)
  requires: cholest-5-ene-3beta,7alpha-diol 3beta-dehydrogenase (EC 1.1.1.181)
NADPH + O2 + H+ + 7alpha-Hydroxycholest-4-en-3-one <=> H2O + NADP + 7alpha,12alpha-Dihydroxycholest-4-en-3-one (rxn03297; conditional)
NADP + 7alpha,12alpha-Dihydroxy-5beta-cholestan-3-one <=> NADPH + H+ + 7alpha,12alpha-Dihydroxycholest-4-en-3-one (rxn03294; conditional)
H2O + Glycochenodeoxycholate <=> Glycine + Chenodiol (rxn02795; conditional)
ATP + CoA + Chenodiol <=> PPi + AMP + Chenodeoxycholoyl-CoA (rxn02794; conditional)
Propionyl-CoA + Chenodeoxycholoyl-CoA <=> CoA + 3alpha,7alpha-Dihydroxy-5beta-24-oxocholestanoyl-CoA (rxn14138; conditional)
NAD + 3alpha,7alpha,24-Trihydroxy-5beta-cholestanoyl-CoA <=> NADH + H+ + 3alpha,7alpha-Dihydroxy-5beta-24-oxocholestanoyl-CoA (rxn03287; conditional)
  requires: 3-hydroxyacyl-CoA dehydrogenase (EC 1.1.1.35)
H2O + Taurochenodeoxycholate <=> Taurine + Chenodiol (rxn02796; conditional)
Taurine + Choloyl-CoA <=> CoA + H+ + Taurocholate (rxn02640; conditional)
H2O + Taurocholate <=> Taurine + Cholate (rxn02015; conditional)
ATP + CoA + Cholate <=> PPi + AMP + Choloyl-CoA (rxn02014; conditional)
Glycine + Choloyl-CoA <=> CoA + H+ + Glycocholate (rxn02638; conditional)
H2O + Glycocholate <=> Glycine + Cholate (rxn04068; conditional)
NADPH + O2 + H+ + 5beta-Cholestane-3alpha,7alpha-diol <=> H2O + NADP + 5beta-Cholestane-3alpha,7alpha,26-triol (rxn03283; conditional)
5beta-Cholestane-3alpha,7alpha,26-triol => 2 H+ + 3alpha,7alpha-Dihydroxy-5beta-cholestan-26-al (rxn15777; gapfilling)
NADPH + O2 + H+ + 3alpha,7alpha,12alpha-Trihydroxycoprostane <=> H2O + NADP + 5beta-Cholestane-3alpha,7alpha,12alpha,26-tetrol (rxn03284; conditional)
5beta-Cholestane-3alpha,7alpha,12alpha,26-tetrol => 2 H+ + 3alpha,7alpha,12alpha-Trihydroxy-5beta-cholestan-26-al (rxn15778; gapfilling)
H2O + 3alpha,7alpha-Dihydroxy-5beta-cholest-24-enoyl-CoA <=> 3alpha,7alpha,24-Trihydroxy-5beta-cholestanoyl-CoA (rxn03286; conditional)
NAD + 3alpha,7alpha,12alpha,24-Tetrahydroxy-5beta-cholestanoyl-CoA <=> NADH + H+ + 3alpha,7alpha,12alpha-Trihydroxy-5beta-24-oxocholestanoyl-CoA (rxn03289; conditional)
  requires: 3-hydroxyacyl-CoA dehydrogenase (EC 1.1.1.35)
NAD + (24R,25R)-3alpha,7alpha,12alpha,24-Tetrahydroxy-5beta-cholestan-26- oyl-CoA <=> NADH + H+ + 3alpha,7alpha,12alpha-Trihydroxy-5beta-24-oxocholestanoyl-CoA (rxn15495; gapfilling)
Propionyl-CoA + Choloyl-CoA <=> CoA + 3alpha,7alpha,12alpha-Trihydroxy-5beta-24-oxocholestanoyl-CoA (rxn02639; conditional)
3alpha,7alpha,12alpha,24-Tetrahydroxy-5beta-cholestanoyl-CoA <=> H2O + 3alpha,7alpha,12alpha-Trihydroxy-5beta-cholest-24-enoyl-CoA (rxn03290; conditional)
(24R,25R)-3alpha,7alpha,12alpha,24-Tetrahydroxy-5beta-cholestan-26- oyl-CoA <=> H2O + 3alpha,7alpha,12alpha-Trihydroxy-5beta-cholest-24-enoyl-CoA (rxn15496; gapfilling)
NAD + 5beta-Cholestane-3alpha,7alpha-diol <=> NADH + H+ + 7alpha-Hydroxy-5beta-cholestan-3-one (rxn03292; conditional)
  requires: 3alpha-hydroxysteroid dehydrogenase (B-specific) (EC 1.1.1.50)
NADP + 7alpha-Hydroxy-5beta-cholestan-3-one <=> NADPH + H+ + 7alpha-Hydroxycholest-4-en-3-one (rxn03291; conditional)
NADP + 5beta-Cholestane-3alpha,7alpha-diol <=> NADPH + H+ + 7alpha-Hydroxy-5beta-cholestan-3-one (rxn03293; conditional)
  requires: 3alpha-hydroxysteroid dehydrogenase (B-specific) (EC 1.1.1.50)
NAD + 3alpha,7alpha,12alpha-Trihydroxycoprostane <=> NADH + H+ + 7alpha,12alpha-Dihydroxy-5beta-cholestan-3-one (rxn03295; conditional)
  requires: 3alpha-hydroxysteroid dehydrogenase (B-specific) (EC 1.1.1.50)
NADP + 3alpha,7alpha,12alpha-Trihydroxycoprostane <=> NADPH + H+ + 7alpha,12alpha-Dihydroxy-5beta-cholestan-3-one (rxn03296; conditional)
  requires: 3alpha-hydroxysteroid dehydrogenase (B-specific) (EC 1.1.1.50)
NADPH + O2 + H+ + Cholesterol <=> H2O + NADP + Cerebrosterol (rxn04986; conditional)
NADPH + O2 + H+ + Cerebrosterol <=> H2O + NADP + (24S)-Cholest-5-ene-3beta,7alpha,24-triol (rxn04987; conditional)
NAD + (24S)-Cholest-5-ene-3beta,7alpha,24-triol <=> NADH + H+ + 7alpha,24-Dihydroxy-4-cholesten-3-one (rxn14319; conditional)
  requires: cholest-5-ene-3beta,7alpha-diol 3beta-dehydrogenase (EC 1.1.1.181)
NADPH + O2 + H+ + 25-Hydroxycholesterol <=> H2O + NADP + 7alpha,25-Dihydroxycholesterol (rxn04988; conditional)
NAD + 7alpha,25-Dihydroxycholesterol <=> NADH + H+ + 7alpha,25-Dihydroxy-4-cholesten-3-one (rxn13980; conditional)
  requires: cholest-5-ene-3beta,7alpha-diol 3beta-dehydrogenase (EC 1.1.1.181)
NADPH + O2 + H+ + Cholesterol <=> H2O + NADP + 26-Hydroxycholesterol (rxn14072; conditional)
NADPH + O2 + H+ + 26-Hydroxycholesterol <=> H2O + NADP + 7alpha,27-Dihydroxycholesterol (rxn03499; conditional)
NAD + 7alpha,27-Dihydroxycholesterol <=> NADH + H+ + 7alpha,26-Dihydroxy-4-cholesten-3-one (rxn14174; conditional)
  requires: cholest-5-ene-3beta,7alpha-diol 3beta-dehydrogenase (EC 1.1.1.181)
2 NADPH + 2 O2 + H+ + 7alpha,26-Dihydroxy-4-cholesten-3-one <=> 3 H2O + 2 NADP + 7alpha-Hydroxy-3-oxo-4-cholestenoate (rxn14236; conditional)
NAD + 3beta,7alpha-Dihydroxy-5-cholestenoate <=> NADH + H+ + 7alpha-Hydroxy-3-oxo-4-cholestenoate (rxn14049; conditional)
  requires: cholest-5-ene-3beta,7alpha-diol 3beta-dehydrogenase (EC 1.1.1.181)
(25R)-3alpha,7alpha-Dihydroxy-5beta-cholestanoyl-CoA <=> (25S)-3alpha,7alpha-Dihydroxy-5beta-cholestanoyl-CoA (rxn14274; conditional)
H2O + Choloyl-CoA <=> CoA + H+ + Cholate (rxn05049; conditional)
NADPH + O2 + H+ + 3beta-Hydroxy-5-cholestenoate <=> H2O + NADP + 3beta,7alpha-Dihydroxy-5-cholestenoate (rxn14303; conditional)
2 NADPH + 2 O2 + H+ + 26-Hydroxycholesterol <=> 3 H2O + 2 NADP + 3beta-Hydroxy-5-cholestenoate (rxn14371; conditional)
Glycine + Chenodeoxycholoyl-CoA => CoA + H+ + Chenodeoxyglycocholate (rxn25891; gapfilling)

Name of this pathway: Primary bile acid biosynthesis